Organism: Homo sapiens

Complexes listed under this subunit:
[this subunit] x2 [PDB; PDB:1ljm]
ELF4/[this subunit]: [this subunit], ELF4 [SIGNOR]

Subunit: RUNX1